Text mining of the figure suggests these Homo sapiens genes: PLD1, MTOR, ELF2, EEF2, RPS6

Caption: A schematic representation of mammalian target of rapamycin (mTOR) signaling pathway for the regulation of skeletal muscle protein synthesis in response to growth factors, nutrition, and mechanical stimuli.
Paper: Age effect on myocellular remodeling: response to exercise and nutrition in humans. Brian A. Irving, et al. Ageing Res Rev. ;11(3):374-389. PMC3309175, Figure 7
Pathway figure: Mammalian target of rapamycin (mTOR) signaling pathway for the regulation of skeletal muscle protein synthesis in response to growth factors, nutrition, and mechanical stimuli
